Anti-metastatic mechanisms of herbal medicine in colorectal cancer: Herbal medicines suppress angiogenesis, migration and invasion via inactivation of diverse HIF-1A pathways
Recent Advances in Anti-Metastatic Approaches of Herbal Medicines in 5 Major Cancers: From Traditional Medicine to Modern Drug Discovery. Jinkyung Park, et al. Antioxidants (Basel). 2021 Apr;10(4):527. PMC8065873, F2

Schematic diagram of anti-metastatic mechanisms of herbal medicine in colorectal cancer: Herbal medicines suppress angiogenesis, migration and invasion via inactivation of diverse HIF-1α pathways. Tumor hypoxia results from the imbalance between the oxygen supply and demand due to the uncontrolled tumor cell proliferation. Under hypoxic condition, HIF-1α expression is accumulated as a pro-angiogenic factor, which is mainly involved in MMP-2 production. Hypoxia also activates the phosphorylation of ERK1/2 and AKT, which make cancer cell migration and invasion possible. Over-activation of mTOR, the key regulator of cancer progression, is frequently associated with activation of HIF-1α, which stimulates tumor genesis, angiogenesis, and tumor growth through VEGF. Furthermore, herbal medicine suppress metastasis by impeding EMT-related cascades. EMT refers to the development of mesenchymal cells through a series of changes in epithelial cells, playing an important role in the cancer cells growth via regulation of immunosuppressive tumor microenvironment. TGF-β activates the Smad pathway, which leads to other EMT-related protein expressions. In the same way, TGF-β1 modulates ZEB leading to EMT and miR-200 expression. TNF-α also induces nuclear translocation of Snail via AKT/GSK-3β pathway. Meanwhile, herbal medicine can serve similarly with antagonists of 5-HTR1D suppressing Wnt/β-catenin signal transduction via β-catenin degradation. 5-HTR1D influences the Wnt/β-catenin signaling at the upper stream, leading to stabilization of β-catenin in cells. MMP-7 is transcribed in response to Wnt-β-catenin signaling which assists the degradation of extra-cellular matrix (ECM), a critical event in tumor invasion and metastasis. In terms of immune regulation, herbal medicine can enhance certain plasma cytokines such as GM-CSF, increasing the number of macrophages in the spleen which contribute to the immune response and the prolongation of survival time. Abbreviation: AF, Arctii Fructus extract; SBW, Scutellaria barbata water extract; CLSE, Coix lacryma-jobi var. ma-yuen Stapf sprout extract; AAM, Astragalus Atractylodes mixture; DZP, Dahuang Zhechong Pill; DSGOST, Danggui-Sayuk-Ga-Osuyu- Senggang-Tang; 18 herbs, Formula of the aqueous extracts of 18 herbs; JPJD, Janpi Jiedu; SJZ, Modified Si-Jun-Zi Decoction; OBW, Onbaekwon; PZH, Pien Tze Huang; TLBZT, Teng-Long-Bu-Zhong-Tang; WCA, Weichang’an; XTTF, Xiaotan Tongfu; ZJW, Zuo Jin Wan.

Automatic matches of the figure's words to Homo sapiens gene names (unchecked): VEGFA, IGF1, VEGFC, ERBB2, LOX, EGFR, CCL2, CXCR4, CXCL12, CCR2, SRC, MIR200B, MIR200C, CDH1, GSK3B, CTNNB1, CDK1
